4-Methylcatechol (cpd04117) in ModelSEED biochemistry

formula C7H8O2, charge 0, mass 124.0; SMILES Cc1ccc(O)c(O)c1; InChIKey ZBCATMYQYDCTIZ-UHFFFAOYSA-N

Synonyms: 1,2-Dihydroxy-4-methylbenzene; 1,2-dihydroxy-4-methylbenzene; 2-Hydroxy-4-methylphenol; 3,4-Dihydroxytoluene; 3,4-dihydroxytoluene; 4-Methyl-1,2-benzenediol; 4-Methyl-1,2-dihydroxybenzene; 4-Methylpyrocatechol

KEGG C06730; MetaCyc 4-METHYLCATECHOL; ChEBI 17254; BiGG 4mcat

Formed in:
- NAD + 4-Methylcyclohexa-3,5-diene-1,2-cis-diol-1-carboxylic acid => NADH + CO2 + 4-Methylcatechol (rxn03604, EC 1.3.1.67)
- NADP + 4-Methylcyclohexa-3,5-diene-1,2-cis-diol-1-carboxylic acid => NADPH + CO2 + 4-Methylcatechol (rxn03605, EC 1.3.1.67)
- NADH + O2 + H+ + Tosylate => NAD + Sulfite + 4-Methylcatechol (rxn03606, EC 1.14.12.-)
- NADH + O2 + 2 H+ + m-Cresotic acid => H2O + NAD + CO2 + 4-Methylcatechol (rxn04748, EC 1.14.13.1)
- NADPH + O2 + H+ + p-Cresol => H2O + NADP + 4-Methylcatechol (rxn11985, EC 1.14.13.7)
- 4-Methylcyclohexa-3,5-diene-1,2-cis-diol-1-carboxylic acid + NAD-P-OR-NOP <=> CO2 + 4-Methylcatechol + NADH-P-OR-NOP (rxn17222, EC 1.3.1.67)
- NADH + O2 + H+ + p-Cresol => H2O + NAD + 4-Methylcatechol (rxn20067, EC 1.14.13.-)
- NADH + O2 + 2 H+ + 5-methylsalicylate => H2O + NAD + CO2 + 4-Methylcatechol (rxn20843, EC 1.14.13.1)
- NADH + O2 + H+ + 3-Nitrotoluene => NAD + Nitrite + 4-Methylcatechol (rxn25168)
- NADH + O2 + H+ + 4-Nitrotoluene => NAD + Nitrite + 4-Methylcatechol (rxn44519)
- NADH + O2 + 2 H+ + 2,4-dihydroxybenzoate => H2O + NAD + CO2 + 4-Methylcatechol (rxn45096)
- NADP + (1R,6S)-1,6-dihydroxy-4-methylcyclohexa-2,4-diene-1-carboxylate => NADPH + CO2 + 4-Methylcatechol (rxn49606)
- NAD + (1R,6S)-1,6-dihydroxy-4-methylcyclohexa-2,4-diene-1-carboxylate => NADH + CO2 + 4-Methylcatechol (rxn49607)
- H+ + Homoprotocatechuate => CO2 + 4-Methylcatechol (rxn55282)
Consumed in:
- O2 + 4-Methylcatechol => H+ + 2-Hydroxy-5-methyl-cis,cis-muconic semialdehyde (rxn03607, EC 1.13.11.2)
- O2 + 4-Methylcatechol => 2 H+ + 3-Methyl-cis,cis-muconate (rxn03611, EC 1.13.11.1)
- O2 + 4-Methylcatechol => H+ + 2-hydroxy-5-methyl-6-oxohexa-2,4-dienoate (rxn21500, EC 1.13.11.2)
- O2 + 4-Methylcatechol => H+ + 2-Hydroxy-6-oxo-hept-2,4-dienoate (rxn24579)